Scheme of role of 67-kDa LR in vasogenic edema formation induced by SE based on the present data and previous reports (, ; ; )
Dysfunction of 67-kDa Laminin Receptor Disrupts BBB Integrity via Impaired Dystrophin/AQP4 Complex and p38 MAPK/VEGF Activation Following Status Epilepticus. Hana Park, et al. Front Cell Neurosci. 2019;13:236. PMC6542995, Figure 6

Scheme of role of 67-kDa LR in vasogenic edema formation induced by SE based on the present data and previous reports (, ; ; ). SE reduces 67-kDa LR and dystrophin expressions in astrocytes and endothelial cells, which activates p38 MAPK/VEGF axis. Subsequently, VEGF increases eNOS activity via transient receptor potential canonical channel-3 (TRPC3)/PI3K/AKT signaling pathway, which evokes vasogenic edema formation, along with ETB receptor activation. Down-regulation of dystrophin also decreases AQP4 expression leading to exacerbation of vasogenic edema. In addition, VEGF induces laminin over-expression for recovery of damaged brain capillaries.
